GDP-D-rhamnose biosynthesis

4 reactions in ModelSEED biochemistry, ordered through shared intermediates.

1. GDP-mannose 4,6-hydro-lyase (GDP-4-dehydro-6-deoxy-D-mannose-forming) (rxn00642): GDP-mannose => H2O + GDP-4-dehydro-D-rhamnose. EC 4.2.1.47
2. GDP-6-deoxy-D-mannose:NAD+ 4-oxidoreductase (rxn02438): NAD + GDP-D-rhamnose <=> NADH + H+ + GDP-4-dehydro-D-rhamnose. EC 1.1.1.187, 1.1.1.281
3. GDP-6-deoxy-D-mannose:NADP+ 4-oxidoreductase (rxn02440): NADP + GDP-D-rhamnose <=> NADPH + H+ + GDP-4-dehydro-D-rhamnose. EC 1.1.1.187, 1.1.1.281
4. GDP-4-keto-D-rhamnose reductase (rxn16882): GDP-D-rhamnose + NAD-P-OR-NOP <=> H+ + GDP-4-dehydro-D-rhamnose + NADH-P-OR-NOP. EC 1.1.1.187, 1.1.1.281

Classes: GDP-sugar Biosynthesis; Sugar Nucleotide Biosynthesis; Sugar Biosynthesis; Carbohydrate Biosynthesis

Contained in: superpathway of GDP-mannose-derived O-antigen building blocks biosynthesis